An enzyme class
Reactions measured:
- sn-Glyceryl phosphate + Geranylgeranyl diphosphate <-> Diphosphate + sn-3-O-(Geranylgeranyl)glycerol 1-phosphate

EC 2.5.1.41, phosphoglycerol geranylgeranyltransferase (SABIO-RK enzyme)
Other names: geranylgeranyl-diphosphate:sn-glycerol-1-phosphate geranylgeranyltransferase; glycerol phosphate geranylgeranyltransferase; geranylgeranyl-transferase; prenyltransferase; (S)-3-O-geranylgeranylglyceryl phosphate synthase; (S)-geranylgeranylglyceryl phosphate synthase; GGGP synthase; (S)-GGGP synthase; GGGPS; geranylgeranyl diphosphate:sn-glyceryl phosphate geranylgeranyltransferase; geranylgeranyl diphosphate:sn-glycerol-1-phosphate geranylgeranyltransferase
Class: Transferases > Transferring alkyl or aryl groups, other than methyl groups > Transferring alkyl or aryl groups, other than methyl groups